Category: PP-1
Organism: Homo sapiens
Source: UniProt family, subfamily

Members (5):
PPP1CA, PPP1CB, PPP1CC, PPP2CA, PPP2CB